# caspase-10
EC 3.4.22.63
Class: Hydrolases > Acting on peptide bonds (peptidases) > Cysteine endopeptidases
Also called: FLICE2; Mch4; CASP-10; ICE-like apoptotic protease 4; apoptotic protease Mch-4; FAS-associated death domain protein interleukin-1beta-converting enzyme 2

[Reaction]
Strict requirement for Asp at position P1 and has a preferred cleavage sequence of Leu-Gln-Thr-Asp!Gly

[Comment]
Caspase-10 is an initiator caspase, as are caspase-2 (EC 3.4.22.55), caspase-8 (EC 3.4.22.61) and caspase-9 (EC 3.4.22.62) [1]. Like caspase-8, caspase-10 contains two tandem death effector domains (DEDs) in its N-terminal prodomain, and these play a role in procaspase activation [1]. The enzyme has many overlapping substrates in common with caspase-8, such as RIP (the cleavage of which impairs NF-kappaB survival signalling and starts the cell-death process) and PAK2 (associated with some of the morphological features of apoptosis, such as cell rounding and apoptotic body formation) [2]. Bid, a Bcl2 protein, can be cleaved by caspase-3 (EC 3.4.22.56), caspase-8 and caspase-10 at Lys-Gln-Thr-Asp! to yield the pro-apoptotic p15 fragment. The p15 fragment is N-myristoylated and enhances the release of cytochrome c from mitochondria (which, in turn, initiatiates the intrinsic apoptosis pathway). Bid can be further cleaved by caspase-10 and granzyme B but not by caspase-3 or caspase-8 at Ile-Glu-Thr-Asp! to yield a p13 fragment that is not N-myristoylated [2]. Belongs in peptidase family C14.

[Orthologs]
caspase 10 (CASP10, K04400): human CASP10

[History]
EC 3.4.22.63 created 2007

[References]
Chang HY and Yang X. Proteases for cell suicide: functions and regulation of caspases. Microbiol Mol Biol Rev 64:821-46 (2000) PMID:11104820
Fischer U et al. Unique and overlapping substrate specificities of caspase-8 and caspase-10. Oncogene 25:152-9 (2006) PMID:16186808
Shikama Y et al. Caspase-8 and caspase-10 activate NF-kappaB through RIP, NIK and IKKalpha kinases. Eur J Immunol 33:1998-2006 (2003) PMID:12884866
Boatright KM et al. Activation of caspases-8 and -10 by FLIP(L). Biochem J 382:651-7 (2004) PMID:15209560
